Pathway figure: Effect of sphingolipids on the PI3K/AKT pathway
Paper: Cancer Treatment Strategies Targeting Sphingolipid Metabolism. Babak Oskouian, et al. Adv Exp Med Biol. ;688:185-205. PMC3076281, Figure 3
Possible Homo sapiens genes, matched automatically to the figure's text: PTEN, MTOR, MDM2, CASP9, BAD

Caption: Effect of sphingolipids on the PI3K/AKT pathway. Upon phosphorylation of PIP2 to PIP3 in response to growth stimulatory signals, Akt and PDK1 (not shown) are recruited to the plasma membrane by virtue of their pleckstrin homology domains. Once there, PDK phosphorylates and activates Akt, which in turn either activates or inhibits a large number of substrates by phosphorylating them, thus exerting influence over various cell functions. The schematic focuses on the role of Akt in inhibition of apoptosis. The Akt substrates that have an inhibitory role on apoptosis are depicted in dark blue rectangles and those that exert a positive influence (which phosphorylation by Akt abrogates) are shown in light blue ovals. The figure also illustrates how different sphingolipids might influence the pathway both negatively (Ceramide) or positively (S1P).
